One carbon pool by folate
Organism: Homo sapiens
Source: KEGG-PC, pathway

Members (16):
1. ALDH1L2, AMT, ATIC, B2RD24, BHMT, DHFR, FTCD, GART, MTFMT, MTHFD1, MTHFD2L, MTHFR, MTHFS, MTR, SHMT1, TYMS